celsr1b (ZFIN:ZDB-GENE-050823-4)
Organism: Danio rerio
Type: Gene Ontology causal activity model

Annotated activities:
- celsr1b acts causally upstream of or within cell migration involved in gastrulation [PMID 15882862]
- celsr1b acts causally upstream of or within neural tube development [PMID 27756857]
- celsr1b acts causally upstream of or within heart development [PMID 27756857]